# FZD4+LRP5
Organism: Homo sapiens

Ligands in cell-cell communication lists:
WNT1 (Proto-oncogene Wnt-1): listed by CellCall (via LIANA), CellChatDB (via LIANA), CellChatDB v2, ICELLNET v2, LIANA consensus, OmniPath ligrecextra; WNT signalling; secreted signaling; KEGG: hsa04310; Wnt pathway; PMID 23209147, 28733458
WNT2 (Protein Wnt-2): listed by CellCall (via LIANA), CellChatDB (via LIANA), CellChatDB v2, ICELLNET v2, LIANA consensus, OmniPath ligrecextra; WNT signalling; secreted signaling; KEGG: hsa04310; Wnt pathway; PMID 23209147, 24032637, 35303793
WNT2B (Protein Wnt-2b): listed by CellCall (via LIANA), CellChatDB (via LIANA), CellChatDB v2, ICELLNET v2, LIANA consensus, OmniPath ligrecextra; WNT signalling; secreted signaling; KEGG: hsa04310; Wnt pathway; PMID 23209147, 24032637, 35303793
WNT3 (Proto-oncogene Wnt-3): listed by CellCall (via LIANA), CellChatDB (via LIANA), CellChatDB v2, ICELLNET v2, LIANA consensus, OmniPath ligrecextra; WNT signalling; secreted signaling; KEGG: hsa04310; Wnt pathway; PMID 23209147, 28733458
WNT3A (Protein Wnt-3a): listed by CellCall (via LIANA), CellChatDB (via LIANA), CellChatDB v2, ICELLNET v2, LIANA consensus, OmniPath ligrecextra; WNT signalling; secreted signaling; KEGG: hsa04310; Wnt pathway; PMID 23209147, 28733458
WNT7B (Protein Wnt-7b): listed by CellCall (via LIANA), CellChatDB (via LIANA), CellChatDB v2, ICELLNET v2, LIANA consensus, OmniPath ligrecextra; WNT signalling; secreted signaling; KEGG: hsa04310; Wnt pathway; PMID 23209147, 24032637, 35303793
WNT9A (Protein Wnt-9a): listed by CellCall (via LIANA), CellChatDB (via LIANA), CellChatDB v2, ICELLNET v2, LIANA consensus, OmniPath ligrecextra; WNT signalling; secreted signaling; KEGG: hsa04310; Wnt pathway; PMID 23209147, 28733458
WNT9B (Protein Wnt-9b): listed by CellCall (via LIANA), CellChatDB (via LIANA), CellChatDB v2, ICELLNET v2, LIANA consensus, OmniPath ligrecextra; WNT signalling; secreted signaling; KEGG: hsa04310; Wnt pathway; PMID 23209147, 28733458
WNT10A (Protein Wnt-10a): listed by CellCall (via LIANA), CellChatDB (via LIANA), CellChatDB v2, LIANA consensus, OmniPath ligrecextra; WNT signalling; secreted signaling; KEGG: hsa04310; PMID 23209147
WNT10B (Protein Wnt-10b): listed by CellCall (via LIANA), CellChatDB (via LIANA), CellChatDB v2, LIANA consensus, OmniPath ligrecextra; WNT signalling; secreted signaling; KEGG: hsa04310; PMID 23209147
WNT16 (Protein Wnt-16): listed by CellCall (via LIANA), CellChatDB (via LIANA), CellChatDB v2, LIANA consensus, OmniPath ligrecextra; WNT signalling; secreted signaling; KEGG: hsa04310; PMID 23209147
WNT4 (Protein Wnt-4): listed by CellCall (via LIANA), CellChatDB (via LIANA), CellChatDB v2, LIANA consensus, OmniPath ligrecextra; WNT signalling; secreted signaling; KEGG: hsa04310; PMID 23209147
WNT6 (Protein Wnt-6): listed by CellCall (via LIANA), CellChatDB (via LIANA), CellChatDB v2, LIANA consensus, OmniPath ligrecextra; WNT signalling; secreted signaling; KEGG: hsa04310; PMID 23209147
WNT7A (Protein Wnt-7a): listed by CellCall (via LIANA), CellChatDB (via LIANA), CellChatDB v2, LIANA consensus, OmniPath ligrecextra; WNT signalling; secreted signaling; KEGG: hsa04310; PMID 23209147
WNT8A (Protein Wnt-8a): listed by CellCall (via LIANA), CellChatDB (via LIANA), CellChatDB v2, LIANA consensus, OmniPath ligrecextra; WNT signalling; secreted signaling; KEGG: hsa04310; PMID 23209147
WNT8B (Protein Wnt-8b): listed by CellCall (via LIANA), CellChatDB (via LIANA), CellChatDB v2, LIANA consensus, OmniPath ligrecextra; WNT signalling; secreted signaling; KEGG: hsa04310; PMID 23209147
APCDD1 (Protein APCDD1): listed by OmniPath ligrecextra; inhibition
BAMBI (BMP and activin membrane-bound inhibitor homolog): listed by OmniPath ligrecextra; stimulation
NRP: listed by ICELLNET v2; Wnt pathway; PMID 28675177, 30135577
RNF43 (E3 ubiquitin-protein ligase RNF43): listed by OmniPath ligrecextra; inhibition
WNT5A (Protein Wnt-5a): listed by ICELLNET v2; Wnt pathway; PMID 16602827
WNT5B (Protein Wnt-5b): listed by ICELLNET v2; Wnt pathway; PMID 34017835
ZNRF3 (E3 ubiquitin-protein ligase ZNRF3): listed by OmniPath ligrecextra; inhibition